chromium hexavalent ion
Oryctolagus cuniculus, Comparative Toxicogenomics Database, MeSH C074702

Chromium hexavalent ion results in decreased activity of protein:
- ACHE, GOT1, GPT (PMID 16785179)

Chromium hexavalent ion results in increased activity of protein:
- GOT1, GPT (PMID 16785179)

Interactions in context:
- Folic Acid inhibits the reaction [chromium hexavalent ion results in decreased activity of GOT1 protein] (PMID 16785179)
- Folic Acid inhibits the reaction [chromium hexavalent ion results in increased activity of GOT1 protein] (PMID 16785179)
- Folic Acid inhibits the reaction [chromium hexavalent ion results in decreased activity of GPT protein] (PMID 16785179)
- Folic Acid inhibits the reaction [chromium hexavalent ion results in increased activity of GPT protein] (PMID 16785179)
